trehalose biosynthesis III

Source: MetaCyc pathway diagram

Processes:
1. α-D-glucose 6-phosphate + GDP-α-D-glucose => GDP + H+ + α,α-trehalose 6-phosphate
   catalysed by: OtsA; GDP-glucose trehalose-6-phosphate synthase (needs or is activated by Co2+, Mn2+, Mg2+, Ni2+)
2. α,α-trehalose 6-phosphate + H2O => α,α-trehalose + phosphate
   catalysed by: OtsB; trehalose synthase complex (Tps2, trehalose synthase complex regulatory subunit TPS3, trehalose synthase complex regulatory subunit TSL1, Tps1); trehalose-6-phosphate phosphatase; OtsB (needs or is activated by Mg2+) (inhibited by diumycin, citrate, moenomycin); Tps2 (needs or is activated by Mg2+) (inhibited by fluoride, F6P, EDTA); trehalose phosphatase (needs or is activated by Mg2+) (inhibited by phosphate, D-glucopyranose 6-phosphate)

Identifier: TREHALOSESYN-PWY
